A pathway in Rattus norvegicus.

Interactions:
- P2ry1 leads to [Gq/G11 Pathway]
- Adora1 leads to [Gi/Go Pathway]
- P2ry2 leads to [Gi/Go Pathway]
- P2ry2 leads to [Gq/G11 Pathway]
- Adora2a leads to [Gs Pathway]
- P2ry4 leads to [Gq/G11 Pathway]
- Adora3 leads to [Gi/Go Pathway]
- Adora3 leads to [Gs Pathway]
- P2ry6 leads to [Gq/G11 Pathway]

Also drawn, without a connecting line: Adenosine; Adenine

Genes and proteins (11): Lpar6, Adora2a, Adora3, Ltb4r, Adora1, P2ry6, P2ry4, P2ry2, P2ry1, Lpar4, Adora2b

Metabolites: Adenosine (CHEBI:16335), Adenine (CHEBI:16708)

This is the pathway: Nucleotide GPCRs
Organism: Rattus norvegicus. WikiPathways WP502.
This pathway was inferred from Homo sapiens pathway WP80(r20847)] with a 84% conversion rate.
Classified as: G protein mediated signaling pathway

Two groups of nucleotide G protein-coupled receptors (GPCRs) for adenosine and adenine. They trigger the Gi/Go, Gs, and Gq/G11 pathways.

Linked pathways: Gq/G11 Pathway; Gi/Go Pathway; Gs Pathway